Reaction: 4-Hydroxy-2-oxoheptanoate <-> Pyruvate + Butanal (SABIO-RK)

Burkholderia xenovorans LB400: 4-hydroxy-2-oxovalerate aldolase (EC 4.1.3.39), bphI (P51015). Source: Comparison of two metal-dependent pyruvate aldolases related by convergent evolution: substrate specificity, kinetic mechanism, and substrate channeling (PMID 20364820).
  - Butanal + Pyruvate => 4-Hydroxy-2-oxoheptanoate; cofactor Mn2+
  values for wildtype BphI, pH 8.0, 25.0 °C: kcat/Km(Butanal) 2.19 M^-1 s^-1
Burkholderia xenovorans LB400: 4-hydroxy-2-oxovalerate aldolase (EC 4.1.3.39), bphI (P51015), bphJ (Q79AF6), bphI (P51015). Source: Characterization of an aldolase-dehydrogenase complex that exhibits substrate channeling in the polychlorinated biphenyls degradation pathway (PMID 19476337).
  - 4-Hydroxy-2-oxoheptanoate => Butanal + Pyruvate; cofactor Mn2+; rate law Michaelis-Menten; recombinant; pH 8, 25 °C; kcat/Km(4-Hydroxy-2-oxoheptanoate) 1800 ± 100 M s^-1, Km(4-Hydroxy-2-oxoheptanoate) 0.00035 ± 2e-05 M, concentration(unknown compound) 0.002 mg/ml, concentration(Mn2+) 0.001 M, kcat 0.63 ± 0.04 s^-1, concentration(4-Hydroxy-2-oxoheptanoate) 6.3e-05 to 0.0063 M
Escherichia coli: Aldehyde-lyases (EC 4.1.2), hpcH (Q47098). Source: Comparison of two metal-dependent pyruvate aldolases related by convergent evolution: substrate specificity, kinetic mechanism, and substrate channeling (PMID 20364820).
  - Butanal + Pyruvate => 4-Hydroxy-2-oxoheptanoate; cofactor Co2+; rate law Michaelis-Menten; recombinant; pH 8, 25 °C; concentration(Pyruvate) 0.1 M, Km(Butanal) 0.0134 ± 0.0015 M, kcat 132.5 ± 4.6 s^-1, concentration(Co2+) 0.002 M, kcat/Km(Butanal) 9900 ± 1200 M^-1 s^-1, concentration(unknown compound) 0.0077 mg/ml